Reaction: H2O + L-Argininic acid <-> Urea + L-2-Hydroxy-5-aminovalerate (SABIO-RK)

Rattus norvegicus: arginase (EC 3.5.3.1), Arg1 (P07824). Source: Rat liver arginase: kinetic mechanism, alternate substrates, and inhibitors (PMID 8031143).
  - H2O + L-Argininic acid => Urea + L-2-Hydroxy-5-aminovalerate; tissue liver; rate law Random Uni Bi; pH 9, 25 °C; Vmax 0.0002167 ± 3.167e-05 mol s^-1 g^-1, Km(L-Argininic acid) 0.0093 ± 0.0028 M, kcat/Km(L-Argininic acid) 820 ± 140 M^-1 s^-1